ZNF253 (Homo sapiens): relations recorded in Comparative Toxicogenomics Database
This database curates links between chemicals and genes. Its gene-to-gene pairs are inferred by rule, often only because both genes are linked to the same chemical, so the cited papers may not show a direct effect.

ZNF253 has its expression controlled by NOG [PMID 27188386].
ZNF253 is affected by all-trans-retinoic acid [PMID 33167477]; benzo[a]pyrene [PMID 27901495]; copper(II) sulfate [PMID 19549813]; dorsomorphin [PMID 27188386]; doxorubicin [PMID 29803840]; ethyl methanesulfonate [PMID 23649840]; formaldehyde [PMID 20655997, 23649840]; fulvestrant [PMID 31601247]; menadione [PMID 20044591]; methyl methanesulfonate [PMID 23649840]; ozone [PMID 35430440]; phenylmercury acetate [PMID 26272509, 27188386]; potassium chromate [PMID 22714537]; succimer [PMID 26378955]; valproic acid [PMID 23179753, 25979313, 26272509, 27188386, 28001369].